Pathway: glycerophospholipid metabolism
Organism: Dechloromonas aromatica (strain RCB)

Class: Membrane lipid metabolism

Member: Glycerol-3-phosphate dehydrogenase [NAD(P)+], gene gpsA (Daro_0615), UniProt Q47IF9, EC 1.1.1.94
  dihydroxyacetone phosphate + NADH + H(+) => sn-glycerol 3-phosphate + NAD(+) [RHEA:11092]
  dihydroxyacetone phosphate + NADPH + H(+) => sn-glycerol 3-phosphate + NADP(+) [RHEA:11096]
  Location: Cytoplasm
  Function: Catalyzes the reduction of the glycolytic intermediate dihydroxyacetone phosphate (DHAP) to sn-glycerol 3-phosphate (G3P), the key precursor for phospholipid synthesis.
  Evidence for the pathway: by sequence model
